Arsenic
Cyprinus carpio, Comparative Toxicogenomics Database, MeSH D001151

Arsenic results in increased expression of mRNA:
- CASP9, MAP1LC3B, MAPK1, MAPK3 (PMID 31344536)
- ATF6, DDIT3, HSPD1 (PMID 32818499)
- CASP3A, EIF2A, EIF2AK3 (PMID 33068983)
- HMOX1, HMOX2 (PMID 24706384)
- HSP90AA1.1, MT1 (PMID 20194095)

Arsenic results in increased expression of protein:
- BAX, CASP3A, CASP9 (PMID 31344536)
- BECN1 (PMID 32818499)

Arsenic results in increased phosphorylation of protein:
- EIF2AK3, EIF2S1 (PMID 32818499)
- MAPK1, MAPK3 (PMID 31344536)

Arsenic results in decreased phosphorylation of protein:
- AKT1, MTOR (PMID 31344536)

Arsenic results in decreased expression of protein:
- BCL2A, SQSTM1 (PMID 31344536)

Arsenic results in decreased activity of protein:
- CAT (PMID 31344536)

Arsenic results in increased activity of protein:
- CAT (PMID 24706384)

Arsenic affects the expression of mRNA:
- MT2 (PMID 12371614)

Arsenic results in decreased expression of mRNA:
- SQSTM1 (PMID 31344536)

Interactions in context:
- Zinc inhibits the reaction [Arsenic results in decreased phosphorylation of AKT1 protein] (PMID 31344536, 32818499)
- Zinc inhibits the reaction [Arsenic results in increased expression of ATF6 mRNA] (PMID 32818499)
- Zinc inhibits the reaction [Arsenic results in increased expression of BAX protein] (PMID 31344536, 33068983)
- [Arsenic Trioxide results in increased abundance of Arsenic] which results in increased expression of BAXB protein (PMID 32544558)
- Zinc inhibits the reaction [[Arsenic Trioxide results in increased abundance of Arsenic] which results in increased expression of BAXB protein] (PMID 32544558)
- [Arsenic Trioxide results in increased abundance of Arsenic] which results in increased expression of BBC3 mRNA (PMID 32544558)
- Zinc inhibits the reaction [[Arsenic Trioxide results in increased abundance of Arsenic] which results in increased expression of BBC3 mRNA] (PMID 32544558)
- Zinc inhibits the reaction [Arsenic results in decreased expression of BCL2A protein] (PMID 31344536)
- Zinc promotes the reaction [Arsenic results in increased expression of BECN1 protein] (PMID 32818499)
- [Arsenic Trioxide results in increased abundance of Arsenic] which results in increased expression of CASP3A mRNA (PMID 32544558)
- Zinc inhibits the reaction [Arsenic results in increased expression of CASP3A mRNA] (PMID 33068983)
- Zinc inhibits the reaction [Arsenic results in increased expression of CASP3A protein] (PMID 31344536)
- Zinc inhibits the reaction [[Arsenic Trioxide results in increased abundance of Arsenic] which results in increased expression of CASP3A mRNA] (PMID 32544558)
- Zinc inhibits the reaction [Arsenic results in increased expression of CASP9 mRNA] (PMID 31344536)
- Zinc inhibits the reaction [Arsenic results in increased expression of CASP9 protein] (PMID 31344536)
- [Arsenic Trioxide results in increased abundance of Arsenic] which results in decreased activity of CAT protein (PMID 34571403)
- [zinc chloride results in increased abundance of Zinc] inhibits the reaction [[Arsenic Trioxide results in increased abundance of Arsenic] which results in decreased activity of CAT protein] (PMID 34571403)
- Zinc inhibits the reaction [Arsenic results in decreased activity of CAT protein] (PMID 31344536, 32818499)
- Zinc inhibits the reaction [Arsenic results in increased expression of DDIT3 mRNA] (PMID 32818499, 33068983)
- [Zinc co-treated with Arsenic] results in increased expression of EIF2A mRNA (PMID 33068983)
- Zinc inhibits the reaction [Arsenic results in increased expression of EIF2AK3 mRNA] (PMID 33068983)
- Zinc inhibits the reaction [Arsenic results in increased phosphorylation of EIF2AK3 protein] (PMID 32818499, 33068983)
- Zinc inhibits the reaction [Arsenic results in increased phosphorylation of EIF2S1 protein] (PMID 33068983)
- Zinc inhibits the reaction [Arsenic results in increased expression of HSPD1 mRNA] (PMID 32818499)
- [Arsenic Trioxide results in increased abundance of Arsenic] which results in decreased expression of KEAP1B mRNA (PMID 32544558)
- Zinc inhibits the reaction [[Arsenic Trioxide results in increased abundance of Arsenic] which results in decreased expression of KEAP1B mRNA] (PMID 32544558)
- Zinc inhibits the reaction [Arsenic results in increased expression of MAP1LC3B mRNA] (PMID 31344536, 33068983)
- [Arsenic Trioxide results in increased abundance of Arsenic] which results in decreased phosphorylation of MAPK1 protein (PMID 32544558)
- [Arsenic Trioxide results in increased abundance of Arsenic] which results in increased expression of MAPK1 mRNA (PMID 34571403)
- [Arsenic Trioxide results in increased abundance of Arsenic] which results in increased phosphorylation of MAPK1 protein (PMID 34571403)
- [zinc chloride results in increased abundance of Zinc] inhibits the reaction [[Arsenic Trioxide results in increased abundance of Arsenic] which results in increased expression of MAPK1 protein] (PMID 34571403)
- [zinc chloride results in increased abundance of Zinc] promotes the reaction [[Arsenic Trioxide results in increased abundance of Arsenic] which results in increased expression of MAPK1 mRNA] (PMID 34571403)
- Zinc inhibits the reaction [Arsenic results in increased expression of MAPK1 mRNA] (PMID 31344536)
- Zinc inhibits the reaction [[Arsenic Trioxide results in increased abundance of Arsenic] which results in decreased phosphorylation of MAPK1 protein] (PMID 32544558)
- [Arsenic Trioxide results in increased abundance of Arsenic] which results in decreased phosphorylation of MAPK3 protein (PMID 32544558)
- [Arsenic Trioxide results in increased abundance of Arsenic] which results in increased expression of MAPK3 mRNA (PMID 34571403)
- [Arsenic Trioxide results in increased abundance of Arsenic] which results in increased phosphorylation of MAPK3 protein (PMID 34571403)
- [zinc chloride results in increased abundance of Zinc] inhibits the reaction [[Arsenic Trioxide results in increased abundance of Arsenic] which results in increased expression of MAPK3 mRNA] (PMID 34571403)
- [zinc chloride results in increased abundance of Zinc] inhibits the reaction [[Arsenic Trioxide results in increased abundance of Arsenic] which results in increased expression of MAPK3 protein] (PMID 34571403)
- Zinc inhibits the reaction [Arsenic results in increased expression of MAPK3 mRNA] (PMID 31344536)
- Zinc inhibits the reaction [[Arsenic Trioxide results in increased abundance of Arsenic] which results in decreased phosphorylation of MAPK3 protein] (PMID 32544558)
- [Arsenic co-treated with Zinc] results in increased expression of MT2 mRNA (PMID 32818499)
- Zinc inhibits the reaction [Arsenic results in decreased phosphorylation of MTOR protein] (PMID 31344536, 32818499)
- [Arsenic Trioxide results in increased abundance of Arsenic] which results in increased expression of MYD88 mRNA (PMID 34571403)
- [zinc chloride results in increased abundance of Zinc] inhibits the reaction [[Arsenic Trioxide results in increased abundance of Arsenic] which results in increased expression of MYD88 mRNA] (PMID 34571403)
- [Arsenic Trioxide results in increased abundance of Arsenic] which affects the localization of NFE2L2A protein (PMID 32544558)
- Zinc affects the reaction [[Arsenic Trioxide results in increased abundance of Arsenic] which affects the localization of NFE2L2A protein] (PMID 32544558)
- [Arsenic Trioxide results in increased abundance of Arsenic] which results in increased expression of NFE2L3 mRNA (PMID 32544558)
- Zinc inhibits the reaction [[Arsenic Trioxide results in increased abundance of Arsenic] which results in increased expression of NFE2L3 mRNA] (PMID 32544558)
- [Arsenic Trioxide results in increased abundance of Arsenic] which results in decreased expression of NFKBIA protein (PMID 32544558)
- Zinc inhibits the reaction [[Arsenic Trioxide results in increased abundance of Arsenic] which results in decreased expression of NFKBIA protein] (PMID 32544558)
- [Arsenic Trioxide results in increased abundance of Arsenic] which results in increased expression of NOS2B mRNA (PMID 32544558, 34571403)
- [zinc chloride results in increased abundance of Zinc] inhibits the reaction [[Arsenic Trioxide results in increased abundance of Arsenic] which results in increased expression of NOS2B mRNA] (PMID 34571403)
- Zinc inhibits the reaction [[Arsenic Trioxide results in increased abundance of Arsenic] which results in increased expression of NOS2B mRNA] (PMID 32544558)
- [Arsenic Trioxide results in increased abundance of Arsenic] which results in increased expression of NQO1 mRNA (PMID 32544558)
- Zinc inhibits the reaction [[Arsenic Trioxide results in increased abundance of Arsenic] which results in increased expression of NQO1 mRNA] (PMID 32544558)
- [Arsenic Trioxide results in increased abundance of Arsenic] which affects the localization of RELA protein (PMID 32544558)
- Zinc inhibits the reaction [[Arsenic Trioxide results in increased abundance of Arsenic] which affects the localization of RELA protein] (PMID 32544558)
- [Arsenic Trioxide results in increased abundance of Arsenic] which results in decreased expression of SLC30A5 mRNA (PMID 34571403)
- [zinc chloride results in increased abundance of Zinc] inhibits the reaction [[Arsenic Trioxide results in increased abundance of Arsenic] which results in decreased expression of SLC30A5 mRNA] (PMID 34571403)
- [Arsenic co-treated with Zinc] results in increased expression of SLC30A7 mRNA (PMID 32818499)
- [Arsenic co-treated with Zinc] results in increased expression of SLC39A10 mRNA (PMID 32818499)
- [Arsenic Trioxide results in increased abundance of Arsenic] which results in increased expression of SLC39A10 mRNA (PMID 34571403)
- [zinc chloride results in increased abundance of Zinc] inhibits the reaction [[Arsenic Trioxide results in increased abundance of Arsenic] which results in increased expression of SLC39A10 mRNA] (PMID 34571403)
- [Arsenic Trioxide results in increased abundance of Arsenic] which results in increased expression of SLC39A8 mRNA (PMID 34571403)
- [zinc chloride results in increased abundance of Zinc] inhibits the reaction [[Arsenic Trioxide results in increased abundance of Arsenic] which results in increased expression of SLC39A8 mRNA] (PMID 34571403)
- [Arsenic Trioxide results in increased abundance of Arsenic] which results in increased expression of SOD1 mRNA (PMID 32544558)
- Zinc inhibits the reaction [[Arsenic Trioxide results in increased abundance of Arsenic] which results in increased expression of SOD1 mRNA] (PMID 32544558)
- Zinc inhibits the reaction [Arsenic results in decreased expression of SQSTM1 mRNA] (PMID 31344536)
- Zinc inhibits the reaction [Arsenic results in decreased expression of SQSTM1 protein] (PMID 31344536, 32818499, 33068983)
- [Arsenic Trioxide results in increased abundance of Arsenic] which results in increased expression of TNFA mRNA (PMID 34571403)
- [Arsenic Trioxide results in increased abundance of Arsenic] which results in increased expression of TNFA protein (PMID 32544558)
- [zinc chloride results in increased abundance of Zinc] inhibits the reaction [[Arsenic Trioxide results in increased abundance of Arsenic] which results in increased expression of TNFA mRNA] (PMID 34571403)
- Zinc inhibits the reaction [[Arsenic Trioxide results in increased abundance of Arsenic] which results in increased expression of TNFA protein] (PMID 32544558)
- [Arsenic Trioxide results in increased abundance of Arsenic] which results in increased expression of TP53 mRNA (PMID 32544558)
- Zinc inhibits the reaction [[Arsenic Trioxide results in increased abundance of Arsenic] which results in increased expression of TP53 mRNA] (PMID 32544558)

Effects on cell and tissue processes:
- Arsenic results in increased apoptotic body, in Heart (PMID 31344536)
- [Arsenic Trioxide results in increased abundance of Arsenic] which results in increased apoptotic chromosome condensation, in Kidney, Cell Nucleus (PMID 32544558)
- Zinc inhibits the reaction [[Arsenic Trioxide results in increased abundance of Arsenic] which results in increased apoptotic chromosome condensation], in Kidney, Cell Nucleus (PMID 32544558)
- Arsenic results in increased apoptotic process, in Kidney (PMID 32544558)
- Arsenic results in increased apoptotic process, in Myocytes, Cardiac (PMID 31344536)
- Zinc inhibits the reaction [Arsenic results in increased apoptotic process], in Kidney (PMID 32544558)
- Arsenic results in increased autophagosome, in Heart (PMID 31344536)
- Arsenic results in increased cellular lipid catabolic process, in Kidney (PMID 24706384)
- Arsenic results in increased cellular lipid catabolic process, in Liver (PMID 24706384)
- Arsenic results in increased cellular response to DNA damage stimulus, in Kidney (PMID 32544558)
- [Arsenic results in increased cellular response to DNA damage stimulus] which results in increased abundance of 8-Hydroxy-2'-Deoxyguanosine, in Kidney (PMID 32544558)
- Zinc inhibits the reaction [[Arsenic results in increased cellular response to DNA damage stimulus] which results in increased abundance of 8-Hydroxy-2'-Deoxyguanosine], in Kidney (PMID 32544558)
- [Arsenic Trioxide results in increased abundance of Arsenic] which results in increased detection of oxidative stress, in Gills (PMID 34571403)
- [[Arsenic Trioxide results in increased abundance of Arsenic] which results in increased detection of oxidative stress] which results in increased abundance of Malondialdehyde, in Gills (PMID 34571403)
- [zinc chloride results in increased abundance of Zinc] inhibits the reaction [[[Arsenic Trioxide results in increased abundance of Arsenic] which results in increased detection of oxidative stress] which results in increased abundance of Malondialdehyde], in Gills (PMID 34571403)
- Arsenic results in decreased glutathione biosynthetic process, in Liver (PMID 24706384)
- Arsenic results in decreased glutathione biosynthetic process, in Kidney (PMID 24706384)
- Arsenic affects glutathione metabolic process, in Kidney (PMID 32544558)
- [Arsenic affects glutathione metabolic process] which results in decreased abundance of Glutathione, in Kidney (PMID 32544558)
- [Arsenic Trioxide results in increased abundance of Arsenic] which affects glutathione metabolic process, in Gills (PMID 34571403)
- [[Arsenic Trioxide results in increased abundance of Arsenic] which affects glutathione metabolic process] which results in decreased abundance of Glutathione, in Gills (PMID 34571403)
- [zinc chloride results in increased abundance of Zinc] inhibits the reaction [[Arsenic Trioxide results in increased abundance of Arsenic] which affects glutathione metabolic process], in Gills (PMID 34571403)
- Zinc inhibits the reaction [[Arsenic affects glutathione metabolic process] which results in decreased abundance of Glutathione], in Kidney (PMID 32544558)
- Arsenic results in increased hydrogen peroxide biosynthetic process, in Liver (PMID 24706384)
- Arsenic affects lipid catabolic process, in Kidney (PMID 32544558)
- Arsenic affects lipid catabolic process, in Heart (PMID 31344536)
- [Arsenic affects lipid catabolic process] which results in increased abundance of Malondialdehyde, in Kidney (PMID 32544558)
- [Arsenic affects lipid catabolic process] which results in increased abundance of Malondialdehyde, in Heart (PMID 31344536)
- Zinc inhibits the reaction [[Arsenic affects lipid catabolic process] which results in increased abundance of Malondialdehyde], in Kidney (PMID 32544558)
- Zinc inhibits the reaction [[Arsenic affects lipid catabolic process] which results in increased abundance of Malondialdehyde], in Heart (PMID 31344536)
- Arsenic results in decreased mitochondrion organization, in Heart (PMID 31344536)
- [Arsenic Trioxide results in increased abundance of Arsenic] which results in decreased mitochondrion organization, in Kidney, Mitochondria (PMID 32544558)
- Zinc inhibits the reaction [[Arsenic Trioxide results in increased abundance of Arsenic] which results in decreased mitochondrion organization], in Kidney, Mitochondria (PMID 32544558)
- Arsenic results in increased protein lipidation, in Heart (PMID 31344536)
- Zinc inhibits the reaction [Arsenic results in increased protein lipidation], in Heart (PMID 31344536)
- Arsenic results in increased protein oxidation, in Kidney (PMID 32544558)
- Zinc inhibits the reaction [Arsenic results in increased protein oxidation], in Kidney (PMID 32544558)
- Arsenic results in decreased proton-transporting ATPase activity, rotational mechanism, in Spleen (PMID 33068983)
- Zinc inhibits the reaction [Arsenic results in decreased proton-transporting ATPase activity, rotational mechanism], in Spleen (PMID 33068983)
- Arsenic results in decreased P-type sodium:potassium-exchanging transporter activity, in Spleen (PMID 33068983)
- Zinc inhibits the reaction [Arsenic results in decreased P-type sodium:potassium-exchanging transporter activity], in Spleen (PMID 33068983)
- Arsenic affects reactive oxygen species metabolic process, in Kidney (PMID 32544558)
- Arsenic affects reactive oxygen species metabolic process, in Heart (PMID 31344536)
- [Arsenic affects reactive oxygen species metabolic process] which results in increased abundance of Reactive Oxygen Species, in Kidney (PMID 32544558)
- [Arsenic affects reactive oxygen species metabolic process] which results in increased abundance of Reactive Oxygen Species, in Heart (PMID 31344536)
- Zinc inhibits the reaction [[Arsenic affects reactive oxygen species metabolic process] which results in increased abundance of Reactive Oxygen Species], in Kidney (PMID 32544558)
- Zinc inhibits the reaction [[Arsenic affects reactive oxygen species metabolic process] which results in increased abundance of Reactive Oxygen Species], in Heart (PMID 31344536)
- Arsenic results in decreased superoxide dismutase activity, in Kidney (PMID 32544558)
- Arsenic results in decreased superoxide dismutase activity, in Heart (PMID 31344536)
- Arsenic results in increased superoxide dismutase activity, in Liver (PMID 24706384)
- Arsenic results in increased superoxide dismutase activity, in Kidney (PMID 24706384)
- [Arsenic Trioxide results in increased abundance of Arsenic] which results in decreased superoxide dismutase activity, in Gills (PMID 34571403)
- [zinc chloride results in increased abundance of Zinc] inhibits the reaction [[Arsenic Trioxide results in increased abundance of Arsenic] which results in decreased superoxide dismutase activity], in Gills (PMID 34571403)
- Zinc inhibits the reaction [Arsenic results in decreased superoxide dismutase activity], in Kidney (PMID 32544558)
- Zinc inhibits the reaction [Arsenic results in decreased superoxide dismutase activity], in Heart (PMID 31344536)
- Arsenic results in increased tight junction disassembly, in Kidney (PMID 32818499)
